5,7-Dibromo-L-tryptophan + Oxygen <=> 5,7-Dibromoindole-3-carbonitrile + Glycolate + H2O
KEGG reaction R13747

[Equation]
5,7-Dibromo-L-tryptophan + Oxygen <=> 5,7-Dibromoindole-3-carbonitrile + Glycolate + H2O

[Substrate-product pairs]
  5,7-Dibromo-L-tryptophan / 5,7-Dibromoindole-3-carbonitrile (RC03616)

[Pathways]
  Biosynthesis of various other secondary metabolites (map00997)
  Metabolic pathways (map01100)
  Biosynthesis of secondary metabolites (map01110)

[Modules]
  Aetokthonotoxin biosynthesis, tryptophan => aetokthonotoxin (M01073)

[Orthologs]
  5,7-dibromoindole-3-carbonitrile synthase (aetD, K29228)

[Comment]
  iron-dependent nitrile synthase

[References]
  Adak S et al. A single diiron enzyme catalyses the oxidative rearrangement of tryptophan to  indole nitrile. Nat Chem 16:1989-1998 (2024) PMID:39285206
